5-(3,4-Diacetoxybut-1-ynyl)-2,2'-bithiophene
KEGG compound C04606

Properties:
Formula: C16H14O4S2
Exact mass: 334.0334
Mol weight: 334.41

Reactions:
5-(3,4-Diacetoxybut-1-ynyl)-2,2'-bithiophene + H2O <=> 5-(3-Hydroxy-4-acetoxybut-1-ynyl)-2,2'-bithiophene + Acetate (R04525, EC 3.1.1.66)

Cross-references:
PubChem: 7198
ChEBI: 16013
KNApSAcK: C00049955
NIKKAJI: J410.279G
